Biotin biosynthesis in Yersinia enterocolitica serotype O:8 / biotype 1B (strain NCTC 13174 / 8081)

Class: Cofactor biosynthesis

Member: 8-amino-7-oxononanoate synthase, gene bioF (YE2906), UniProt A1JS67, EC 2.3.1.47
  6-carboxyhexanoyl-[ACP] + L-alanine + H(+) = (8S)-8-amino-7-oxononanoate + holo-[ACP] + CO2 [RHEA:42288]
  Cofactors: pyridoxal 5'-phosphate
  Function: Catalyzes the decarboxylative condensation of pimeloyl-[acyl-carrier protein] and L-alanine to produce 8-amino-7-oxononanoate (AON), [acyl-carrier protein], and carbon dioxide.
  Evidence for the pathway: by sequence model
Member: Pimeloyl-[acyl-carrier protein] methyl ester esterase, gene bioH (YE3995), UniProt A1JSF8, EC 3.1.1.85
  6-carboxyhexanoyl-[ACP] methyl ester + H2O = 6-carboxyhexanoyl-[ACP] + methanol + H(+) [RHEA:42700]
  Location: Cytoplasm
  Function: The physiological role of BioH is to remove the methyl group introduced by BioC when the pimeloyl moiety is complete. It allows to synthesize pimeloyl-ACP via the fatty acid synthetic pathway through the hydrolysis of the ester bonds of pimeloyl-ACP esters.
  Evidence for the pathway: by sequence model

Sub-pathway: biotin from 7,8-diaminononanoate
Step 2 of 2: Biotin synthase, gene bioB (YE2907), UniProt A1JS69, EC 2.8.1.6
  (4R,5S)-dethiobiotin + (sulfur carrier)-SH + 2 reduced [2Fe-2S]-[ferredoxin] + 2 S-adenosyl-L-methionine = (sulfur carrier)-H + biotin + 2 5'-deoxyadenosine + 2 L-methionine + 2 oxidized [2Fe-2S]-[ferredoxin] [RHEA:22060]
  Cofactors: [4Fe-4S] cluster, [2Fe-2S] cluster
  Function: Catalyzes the conversion of dethiobiotin (DTB) to biotin by the insertion of a sulfur atom into dethiobiotin via a radical-based mechanism.
  Evidence for the pathway: by sequence model
